Essential fructosuria

Organism: Homo sapiens
Source: Reactome R-HSA-5657562

Deficiencies in KHK (ketohexokinase) are associated with essential fructosuria (Bonthron et al. 1994).
Evidence (PubMed): 7833921

Part of: Diseases of carbohydrate metabolism

Steps:

Reaction 1: Defective KHK does not phosphorylate beta-D-fructose
Failed reaction: it does not take place, and no products form. Normal inputs: ATP + Fru
Compartment: cytosol
Defective catalyst: KHK mutant dimers, lacking its normal ketohexokinase activity (EC 2.7.1.3)
Variant KHK (ketohexokinase) protein fails to catalyze the phosphorylation of fructose to yield fructose 1-phosphate (Fru 1-P), the first step of fructose catabolism in the liver. This defect is associated with essential fructosuria, a rare benign condition characterized by elevated urinary fructose levels associated with consumption of fructose. Two missense mutant alleles have been identified in DNA sequencing studies of affected individuals (Bouthron et al. 1994). One, G40R, has no detectable activity. The second, A43T, encodes a protein whose liver ("A") isoform is inactive but whose peripheral ("C") isoform, though thermally unstable, retains some activity (Asipu et al. 2003).
Where:
  Fru = D-fructose
  KHK mutant dimers = any of KHK A43T dimer, KHK G40R dimer
  KHK A43T dimer = complex of 2 KHK A43T
  KHK G40R dimer = complex of 2 KHK G40R
Evidence (PubMed): 7833921, 12941785

Participating genes (1): KHK